Unconventional Protein Secretion in Brain Tumors Biology: Enlightening the Mechanisms for Tumor Survival and Progression
Unconventional Protein Secretion in Brain Tumors Biology: Enlightening the Mechanisms for Tumor Survival and Progression. Rebeca Piatniczka Iglesia, et al. Front Cell Dev Biol. 2022;10:907423. PMC9242006, F1

Types of Unconventional Protein Secretion in Eukaryotes. The classical secretion of proteins containing signal peptides involves the endoplasmic reticulum (ER) and the Golgi complex during normal conditions. These proteins are transported through vesicles that bud off the Golgi complex and fuse with the plasma membrane. However, leaderless proteins can be secreted through an unconventional pathway (UPS) that bypasses the Golgi during stress conditions. There are four different USPs in eukaryotes: Type I, in which proteins are secreted through a pore in the plasma membrane; Type II, with the transport of proteins through the superfamily of ATP-binding cassette (ABC) transporters (not shown in the figure); Type III, which uses autophagosomes/endosomes to transport proteins to the extracellular; and type IV, in which proteins containing a signal peptide are secreted bypassing the Golgi. Brain tumors can make use of three different types of UPS: type I (membrane pores), type III (differential vesicles), and type IV (Golgi bypass). The plethora of proteins secreted through UPS can interact with neighboring cells, promoting distinct pathways of key importance in GBM biology, such as proliferation (orange), migration (blue), invasion (pink), inflammation (yellow), angiogenesis (red) and drug resistance (green).

Candidate Homo sapiens genes, from OCR of the figure and alias matching: FGF2, SYT1, S100A3, IL1B, FGF1, SPHK1, IDE, FABP4, FZD4, CD8A, SOD1, CFTR
Candidate Mus musculus genes, from OCR of the figure and alias matching: Fgf2, Syt1, S100a3, Fgf1, Sphk1, Ide, Fabp4, Fzd4, Cd8a, Cftr
